# KURIHARA_AGI-ANNOTATED_UPF3-1_UP

Organism: Arabidopsis thaliana
Source: PlantGSEA

AGI-annotated transcripts up-regulated >1.8-fold in upf3–1 (Table S2 PubmedID:19181858)

Genes (161):
APD2, APO3, AS1, AT1G01448, AT1G07728, AT1G10610, AT1G11175, AT1G15165, AT1G18773, AT1G29950, AT1G33415, AT1G34270, AT1G34844, AT1G36730, AT1G48315, AT1G50440, AT1G51370, AT1G51645, AT1G53780, AT1G56612, AT1G60505, AT1G60545, AT1G64140, AT1G64430, AT1G66540,
AT1G67300, AT1G67792, AT1G69252, AT1G70790, AT1G71810, AT1G72855, AT1G78450, AT1G80325, AT2G01330, AT2G18560, AT2G24755, AT2G35130, AT2G35945, AT2G36792, AT2G38330, AT2G43700, AT2G44850, AT2G45920, AT2G48000, AT3G02060, AT3G02370, AT3G03360, AT3G06210, AT3G09550, AT3G18500,
AT3G20620, AT3G21390, AT3G24070, AT3G26080, AT3G26540, AT3G26612, AT3G26950, AT3G27990, AT3G45443, AT3G46370, AT3G53400, AT3G56300, AT3G56408, AT3G56840, AT3G58940, AT3G60310, AT3G63445, AT4G00590, AT4G03260, AT4G07825, AT4G11000, AT4G15260, AT4G19110, AT4G19160, AT4G23050,
AT4G24810, AT4G25290, AT4G25600, AT4G26555, AT4G30680, AT4G32270, AT4G36840, AT4G37432, AT5G01670, AT5G02650, AT5G03406, AT5G06770, AT5G08510, AT5G09460, AT5G09670, AT5G10690, AT5G15950, AT5G17670, AT5G20220, AT5G23380, AT5G38590, AT5G41130, AT5G43403, AT5G45430, AT5G47790,
AT5G48440, AT5G52550, AT5G53048, AT5G53900, AT5G54520, AT5G54569, AT5G55100, AT5G56990, AT5G60700, AT5G66005, BGLU9, BIOF, CAT3, CHIA, CIPK15, CPFTSY, CW9, CYP705A15, CYP705A21, CYP88A3, DJ1C, DND1, EMB1444, ERF1-1, FBA7,
FLC, GPX7, HDA14, HIS1-3, HPL1, IREG1, JAX1, LHY, LSMT-L, LUP2, NDT1, NUDT5, NUDT6, OBP2, OTP70, PAO4, PFC1, PK1, PP2-A14, RBL6, RLP13, RLP45, RLP47, RVE2, S6K2,
SAC51, SBT3.5, SIP3, SLP1, SMG7, TRANS11, UBP17, VTC2, XPL1, ZFN3, ZIP11

Collection: Literature
